Glycylglycine (cpd01391) in ModelSEED biochemistry

formula C4H8N2O3, charge 0, mass 132.0; SMILES [NH3+]CC(=O)NCC(=O)[O-]; InChIKey YMAWOPBAYDPSLA-UHFFFAOYSA-N

Synonyms: Gly-Gly; N-Glycylglycine; [(ammonioacetyl)amino]acetate; [(azaniumylacetyl)amino]acetate; glycyl-glycine

KEGG C02037; MetaCyc GLYCYLGLYCINE; ChEBI 356445; BiGG glygly

Formed in:
- H2O + Diketopiperazine <=> Glycylglycine (rxn02700, EC 3.5.2.13)
- ATP + 2 Glycine <=> ADP + Phosphate + H+ + Glycylglycine (rxn09897)
- H2O [inside] + ATP [inside] + Glycylglycine [outside] => ADP [inside] + Phosphate [inside] + H+ [inside] + Glycylglycine [inside] (rxn18659, EC 3.6.3.23)
Consumed in:
- Glycylglycine + gamma-glutamyl-p-nitroanilide <=> H+ + p-Nitroaniline + gamma-L-Glu-Gly-Gly (rxn42638)
- GSH + Glycylglycine <=> Cys-Gly + gamma-L-Glu-Gly-Gly (rxn47389)